# 4-Amino-2,6-dinitrotoluene + 2 NADH + 2 H+ <=> 4-Amino-2-hydroxylamino-6-nitrotoluene + 2 NAD+ + H2O
KEGG reaction R08047

## Equation
4-Amino-2,6-dinitrotoluene + 2 NADH + 2 H+ <=> 4-Amino-2-hydroxylamino-6-nitrotoluene + 2 NAD+ + H2O

## Compounds
* H2O (C00001, H2O)
* NAD+ (C00003, C21H28N7O14P2)
* NADH (C00004, C21H29N7O14P2)
* H+ (C00080, H)
* 4-Amino-2,6-dinitrotoluene (C16394, C7H7N3O4)
* 4-Amino-2-hydroxylamino-6-nitrotoluene (C16403, C7H9N3O3)

## Substrate-product pairs
* NAD+ / NADH (RC00001)
* 4-Amino-2,6-dinitrotoluene / 4-Amino-2-hydroxylamino-6-nitrotoluene (RC00250)

## Pathways
* Nitrotoluene degradation (map00633)
* Microbial metabolism in diverse environments (map01120)

## Enzymes
* (EC 1.7.1.-)

## Comment
* nitroreductase
